EC 5.4.99.64: 2-hydroxyisobutanoyl-CoA mutase

Reaction catalysed:
- 2-hydroxyisobutanoyl-CoA = (3S)-3-hydroxybutanoyl-CoA
Comments:
- The enzyme, characterized from the bacterium Aquincola tertiaricarbonis, uses radical chemistry to rearrange the positions of both a methyl group and a hydroxyl group.
- It consists of two subunits, the smaller one containing a cobalamin cofactor.
- It plays a central role in the degradation of assorted substrates containing a tert-butyl moiety.
- Formerly EC 5.3.3.20.
Class: Isomerases (EC 5.-.-.-) > Intramolecular transferases (EC 5.4.-.-) > Transferring other groups (EC 5.4.99.-)
Rhea reactions: 2-hydroxyisobutanoyl-CoA = (3S)-3-hydroxybutanoyl-CoA (RHEA:49592)
Cofactors recorded on its proteins: adenosylcob(III)alamin (1)

Swiss-Prot proteins (2 in 1 organisms):
- Aquincola tertiaricarbonis: hcmA (I3VE77), hcmB (I3VE74)
